Text mining of the figure suggests these Homo sapiens genes: FGG, PLG, FGB, FGA

Caption: Cancer Elevates FDP Levels Through Two Pathways: Coagulation and Fibrinolysis. The AMDL-ELISA DR-70® (FDP) test measures the FDP produced by multiple pathways, unlike other FDP assays which only measure one pathway or one pathway product. Researchers have established that cancer causes elevated levels of both urokinase-type plasminogen activator (u-PA)[–] and tissue factor (TF).[–] Both the u-PA and TF pathways effect the production of FDP in cancer cells. The u-PA pathway (1A and 1B) activates plasmin by transforming plasminogen, the inactive precursor of plasmin, into functional plasmin.[–] The TF pathway (2) alters the extrinsic coagulation system causing an activation of thrombin.[–] Thrombin (3) converts Fibrinogen to Fibrin.[] The type of FDP produced will be different depending upon which of the two substrates is digested by plasmin. When fibrinogen is the substrate for plasmin (4), fragments D and E are the end products with fragments X and Y as intermediate products in this digestion. When fibrin is the substrate of plasmin (5), D-dimer is the end product. As a result of either pathway (4) or (5), cancer will cause an elevation in FDP levels as measured by the DR-70 (FDP). Tests that measure only one of the individual FDP species, i.e., D-dimer tests, will miss up to half of the FDP generated as a result of cancer physiology. (Figure is provided in color online.)
Paper: Advantages of the AMDL-ELISA DR-70 (FDP) Assay over Carcinoembryonic Antigen (CEA) for Monitoring Colorectal Cancer Patients. Andrea L. Small-Howard, et al. J Immunoassay Immunochem. 2010 Apr;31(2):131-147. PMC2872273, F1
Pathway figure: Cancer Elevates FDP Levels Through Two Pathways: Coagulation and Fibrinolysis
